DNA Repair Repertoire of the Enigmatic Hydra
DNA Repair Repertoire of the Enigmatic Hydra. Apurva Barve, et al. Front Genet. 2021;12:670695. PMC8117345, F5

General scheme of the nucleotide excision repair (NER) pathway. NER repairs damage which causes distortion in DNA. There are two types of NER – global genome NER (GGR) or transcription-coupled NER (TCR). The major steps in this pathway include recognition of damage, recruitment of TFIIH, verification of DNA damage, recruitment of 5' and 3' endonucleases, excision of damaged strand followed by strand synthesis by DNA polymerase and ligation by DNA ligase.

Possible Homo sapiens genes, matched automatically to the figure's text: DDB2, DDB1, XPC, ERCC1, XPA
